Tubocurarine
Drosophila melanogaster, Comparative Toxicogenomics Database, MeSH D014403

Tubocurarine results in decreased expression of mRNA:
- ChAT (PMID 1317495)
